Curated chemical-gene interactions, Comparative Toxicogenomics Database
Organism: Mus musculus

Interactions in context:
- the compound binds to and results in decreased activity of AHR protein (PMID 27633901)
- the compound analog inhibits the reaction [Lipopolysaccharides results in increased expression of IL1B mRNA] (PMID 27569861)
- the compound analog inhibits the reaction [Lipopolysaccharides results in increased expression of IL1B protein] (PMID 27569861)
- the compound analog inhibits the reaction [Lipopolysaccharides results in increased phosphorylation of IL1B protein] (PMID 27569861)
- the compound analog inhibits the reaction [Lipopolysaccharides results in increased expression of IL6 mRNA] (PMID 27569861)
- the compound analog inhibits the reaction [Lipopolysaccharides results in increased expression of IL6 protein] (PMID 27569861)
- the compound analog inhibits the reaction [Lipopolysaccharides results in increased phosphorylation of MAPK1 protein] (PMID 27569861)
- the compound analog inhibits the reaction [Lipopolysaccharides results in increased phosphorylation of MAPK3 protein] (PMID 27569861)
- the compound analog inhibits the reaction [Lipopolysaccharides affects the localization of NFKB1 protein] (PMID 27569861)
- the compound analog inhibits the reaction [Lipopolysaccharides results in increased phosphorylation of and results in increased degradation of NFKBIA protein] (PMID 27569861)
- the compound analog inhibits the reaction [Lipopolysaccharides results in increased expression of NOS2 mRNA] (PMID 27569861)
- the compound analog inhibits the reaction [Lipopolysaccharides results in increased expression of NOS2 protein] (PMID 27569861)
- the compound analog inhibits the reaction [Lipopolysaccharides results in increased expression of PTGS2 mRNA] (PMID 27569861)
- the compound analog inhibits the reaction [Lipopolysaccharides results in increased expression of PTGS2 protein] (PMID 27569861)
- the compound analog inhibits the reaction [Lipopolysaccharides affects the localization of RELA protein] (PMID 27569861)
- the compound analog inhibits the reaction [Lipopolysaccharides results in increased expression of TNF mRNA] (PMID 27569861)
- the compound analog inhibits the reaction [Lipopolysaccharides results in increased expression of TNF protein] (PMID 27569861)

Effects on cell and tissue processes:
- the compound analog inhibits the reaction [Lipopolysaccharides results in increased nitric oxide biosynthetic process], in RAW 264.7 Cells (PMID 27569861)
- the compound analog inhibits the reaction [Lipopolysaccharides results in increased prostaglandin biosynthetic process], in RAW 264.7 Cells (PMID 27569861)

Compound: 4-methylbenzaldehyde (MeSH C020627)
